Pathway figure: The function of the Trc signaling pathway in tiling and self-avoidance
Paper: Molecular mechanisms of tiling and self-avoidance in neural development. Scott Cameron, et al. Mol Brain. 2010;3:28-28. PMC2959082, F5

Caption: The function of the Trc signaling pathway in tiling and self-avoidance. Unidentified cell surface signals activate Hpo and TOR, which in turn up-regulate the activity of the Trc and Fry complex. Trc may then modulate the activity of certain cytoskeletal regulators to control the growth of neuronal arbors. PM, plasma membrane.
